SynGO synapse annotation of Nrg3
Organism: Mus musculus
Type: Gene Ontology causal activity model
Rationale: Fig3: HA-tagged Nrg3 localises with pre (VGlut) and postsynaptic markers (PSD95) in pyramidal cells. 20/01/2021 Dnyanada: The immunofluorescence images do not provide sufficient resolution to distinguish between pre and postsynaptic localisation and hence the ontology term "synapse" was chosen. The paper does not comment on antibody specificity.. Experimental description: the DNA sequences of the predominant isoforms for Nrg1 (GenBank: NM_178591, Ensembl Transcript ID: ENSMUST00000073884.5) and Nrg3 (GenBank: NM_008734, Ensembl Transcript ID:ENSMUST00000166968.8)
Gene products: Nrg3

Annotated activities:
1. activity of Nrg3 [confocal microscopy, immunodetection assay, over expression analysis: PMID 33320083]
   occurs in: synapse [PMID 33320083]